Aqp1: innate immunity interactions
Curated in InnateDB. Organism: Mus musculus.

- Nfat5 transcriptionally up-regulates Aqp1 (transcriptional regulation; Aqp1 DNA). chromatin immunoprecipitation assay, duct epithelial cell, collecting duct cell line, PMID 20639513